Pathway figure: DUSP4 Regulates Neuronal Differentiation and Calcium Homeostasis by Modulating ERK1/2 Phosphorylation
Paper: DUSP4 Regulates Neuronal Differentiation and Calcium Homeostasis by Modulating ERK1/2 Phosphorylation. Sun Young Kim, et al. Stem Cells Dev. 2015 Mar 15;24(6):686-700. PMC4356191, F7
Text mining of the figure suggests these Homo sapiens genes: ANGPT1, ANGPT2, ANGPT4, AREG, BDNF, CSF1, EFNA1, EFNA2, EFNA3, EFNA4, EFNA5, EGF, EREG, FGF1, FGF10, FGF16, FGF17, FGF18, FGF19, FGF2, FGF20, FGF21, FGF22, FGF23, FGF3, FGF4, FGF5, FGF6, FGF7, FGF8, FGF9, FLT3LG, HGF, IGF1, IGF2, INS, KITLG, NGF, NTF3, NTF4, PDGFA, PDGFB, PDGFC, PDGFD, PGF, TGFA, VEGFA, VEGFB, VEGFC, VEGFD, CACNA1C, MAP2K7, MAP2K1, MAP2K2, CAMKK2, DUSP4, EPHB2, MAPK1, MAPK3, CAMK1, MARK2

Caption: Proposed model for regulation of neuronal differentiation by DUSP4. This study is the first to demonstrate that DUSP4 regulates the ERK pathway through a negative feed-forward system for neuronal differentiation and is linked to Ca2+signaling. Thus, DUSP4 knockdown seems to be responsible for the hyperactivation of ERK as well as the perturbation of calcium-related signaling.
